Pathway figure: Hypothetic model explaining how KDM6 may contribute to definitive endoderm differentiation
Paper: Histone H3K27me3 demethylases KDM6A and KDM6B modulate definitive endoderm differentiation from human ESCs by regulating WNT signaling pathway. Wei Jiang, et al. Cell Res. 2013 Jan;23(1):122-130. PMC3541667, F5
Candidate Homo sapiens genes, from OCR of the figure and alias matching: KDM6A, KDM6B, WNT3, DKK1, CTNNB1

Caption: Hypothetic model explaining how KDM6 may contribute to definitive endoderm differentiation. Treatment of hESCs with activin A causes activation of KDM6A and KDM6B, which can target and remove the H3K27me3 repressive mark leading to upregulation of WNT3. Increased WNT3 causes activation of the WNT pathway and promotes mesendoderm differentiation. At the late stage of endoderm differentiation, WNT antagonist gene DKK1 is activated by KDM6A and KDM6B in a similar fashion to suppress WNT signaling pathway for mesendoderm to definitive endoderm differentiation. ME, mesendoderm; DE, definitive endoderm.
